# homeobox protein VENTX
KEGG ortholog K24877
Symbol: VENTX

Functional classification
KEGG Orthology (KO) > Brite Hierarchies > Protein families: genetic information processing > Transcription factors
Transcription factors > Eukaryotic type > Helix-turn-helix > Homeo domain ANTP: NKL

Genes in model organisms
Homo sapiens (human): VENTX
Danio rerio (zebrafish): ved, vox, ventx

References
Moretti PA et al. Molecular cloning of a human Vent-like homeobox gene. Genomics 76:21-9 (2001) PMID:11549314
